CCNH: pathway-derived functional interactions
Reactome functional interaction network. Organism: Homo sapiens.

CCNH acts on [activation, same complex, shared input] RARA.
CCNH acts on [activation] CBFB, GATA1, GATA2, GATA3, LDB1, LMO1, LMO2, RARG, RUNX1, TAL1, TCF12, TCF3.
CCNH acts on [catalysis, same complex, shared input] GTF2A1, GTF2A2, GTF2B, GTF2E1, GTF2E2, RPS27A, TAF1, TAF10, TAF11, TAF12, TAF13, TAF15, TAF1L, TAF2, TAF3, TAF4, TAF4B, TAF5, TAF6, TAF7, TAF9, TAF9B, TBP, UBA52, UBB, UBC.
CCNH acts on [catalysis] CCNA2, CCNB1, CCND1, CCND2, CCND3, CDK1, CDK2, CDK4, CDK6, CDKN1A, CDKN1B.
CCNH acts on and is acted on by [catalysis, same complex, same reaction, shared input] CDK7, MNAT1.
CCNH acts on and is acted on by [catalysis, same complex, shared input] ERCC2, ERCC3, GTF2F1, GTF2F2, GTF2H1, GTF2H2, GTF2H3, GTF2H4, GTF2H5, POLR2A, POLR2B, POLR2C, POLR2D, POLR2E, POLR2F, POLR2G, POLR2H, POLR2I, POLR2J, POLR2K, POLR2L.
CCNH is acted on by [activation, same complex, shared input] ELL.
CCNH is acted on by [activation] CBX3, H3-3A, H3C1, H3C15, H4C1.
CCNH is acted on by [catalysis, same complex, shared input] CTDP1.
CCNH is acted on by [catalysis] LIG1, LIG3, XRCC1.
CCNH is acted on by [expression control] TP53.
CCNH is functionally linked, without direction, to [same complex, shared input] AFF4, AQR, CAVIN1, CCNK, CCNT1, CCNT2, CDC73, CDK12, CDK9, CETN2, CTR9, CUL4A, CUL4B, DDB1, DDB2, EAF1, EAF2, ELOA, ELOA2, ELOB, ELOC, ERCC1, ERCC4, ERCC5, ERCC6, ERCC8, ISY1, IWS1, LEO1, MLLT1, MLLT3, NELFA, NELFB, NELFCD, NELFE, PAF1, PARP1, PCNA, POLD1, POLD2, POLD3, POLD4, POLK, POLR1A, POLR1B, POLR1C, POLR1D, POLR1E, POLR1F, POLR1G, POLR1H, PPIE, PRPF19, RAD23B, RBX1, RFC1, RFC2, RFC3, RFC4, RFC5, RNGTT, RNMT, RPA1, RPA2, RPA3, RRN3, RTF1, RXRA, SKIC8, SSRP1, SUPT16H, SUPT4H1, SUPT5H, SUPT6H, TAF1A, TAF1B, TAF1C, TAF1D, TCEA1, TTF1, UBTF, USP7, UVSSA, XAB2, XPA, XPC, ZNF830.
CCNH is functionally linked, without direction, to [same reaction] MAPK14.
CCNH is functionally linked, without direction, to [shared input] COPS2, COPS3, COPS4, COPS5, COPS6, COPS7A, COPS7B, COPS8, GPS1, NCBP1, NCBP2.